# GlcC regulon

Organism: Marinobacter sp. ELB17
Source: RegPrecise 3
Regulator type: Transcription factor
Regulation mode: repressor (activator)
Size: 8 genes in 2 operons
Method: comparative genomics reconstruction; positions are relative to the first gene's start codon

Regulated operons:
Operon glcP-glcQ-glcM-glcG-glcD-glcE-glcF
  Sites: AACTGGTCAGACCAGCT at -260 (score 5.8); AACTGGTCTGACCAGCA at -165 (score 5.6)
  glcP (MELB17_21740): Predicted TRAP-type glycolate transport system, periplasmic component
  glcQ (MELB17_21745): Predicted TRAP-type glycolate transport system, small permease component
  glcM (MELB17_21750): Predicted TRAP-type glycolate transport system, large permease component
  glcG (MELB17_21755): Hypothetical protein GlcG in glycolate utilization operon
  glcD (MELB17_21760): Glycolate dehydrogenase (EC 1.1.99.14), subunit GlcD
  glcE (MELB17_21765): Glycolate dehydrogenase (EC 1.1.99.14), FAD-binding subunit GlcE
  glcF (MELB17_21770): Glycolate dehydrogenase (EC 1.1.99.14), iron-sulfur subunit GlcF
Operon glcC
  Sites: TGCTGGTCAGACCAGTT at -89 (score 5.6); AGCTGGTCTGACCAGTT at 6 (score 5.8)
  glcC (MELB17_21735): Glycolate utilization operon transcriptional activator GlcC

Biological process: Glycolate utilization
Effector: Glycolate
Regulator family: GntR/Others
Regulator locus tag: MELB17_21735
Regulog: GlcC - Oceanospirillales/Alteromonadales
